PSMB10 (Homo sapiens): relations recorded in Comparative Toxicogenomics Database
Pathway Commons computed the links between genes from records about chemicals. Many just mean that two genes share a chemical or a treatment in the cited papers.

PSMB10 has its expression controlled by NOG [PMID 27188386]; TGFB1 [PMID 30165855].
PSMB10 has its state changed by AQP7 [PMID 11972053, 32406909]; AQP9 [PMID 11972053, 19341753, 32406909]; AS3MT [PMID 28537708, 32406909]; CTSL [PMID 23968587, 32406909]; GSTO1 [PMID 16930657, 32406909]; PNP [PMID 12928150, 19248796, 32406909]; SLCO1B1 [PMID 16479312, 32406909].
PSMB10 is affected by 17beta-estradiol [PMID 30165855]; 2,3,7,8-tetrachlorodibenzodioxine [PMID 18796159, 19933214, 20106945]; 2,4,6-tribromophenol [PMID 31675489]; 2,4-dibromophenyl 2,4,6-tribromophenyl ether [PMID 31675489]; 5-fluorouracil [PMID 16510598]; BKM120 [PMID 36139627]; FR900359 [PMID 37730182]; Lactic Acid [PMID 30851411]; N-benzyloxycarbonyl-L-leucyl-L-leucyl-L-leucinal [PMID 31806706]; Selenium [PMID 19244175]; all-trans-retinoic acid [PMID 23830798, 33167477]; arsenite(3-) [PMID 32406909]; benzo[a]pyrene [PMID 20106945]; birabresib [PMID 35486664]; calcitriol [PMID 21592394]; cisplatin [PMID 23165153]; copper(II) sulfate [PMID 19549813]; cyclosporin A [PMID 20106945, 25562108, 27989131]; disodium selenite [PMID 18175754]; dorsomorphin [PMID 27188386]; gold molecular entity [PMID 34973136]; isobutanol [PMID 29432896]; nickel atom [PMID 25583101]; ozone [PMID 23033980]; paracetamol [PMID 18544908, 21420995, 26690555, 29067470, 33387578].
PSMB10 is affected by perfluorononanoic acid [PMID 32588087]; potassium chromate [PMID 22714537]; rotenone [PMID 29955902]; salicylic acid [PMID 23165153]; sodium arsenite [PMID 20050688, 34032870]; sodium dodecyl sulfate [PMID 31734321]; sotorasib [PMID 36139627]; temozolomide [PMID 31758290]; testosterone [PMID 21592394]; tolfenamic acid [PMID 23165153]; trametinib [PMID 36139627]; trichostatin A [PMID 24935251]; urethane [PMID 28818685]; valproic acid [PMID 23179753, 25979313, 26272509, 27188386, 28001369, 29154799]; vorinostat [PMID 27188386].
PSMB10 is in a complex with G3BP1.